PI3K pathway inhibitors for the treatment of brain metastases with a focus on HER2+ breast cancer
PI3K pathway inhibitors for the treatment of brain metastases with a focus on HER2+ breast cancer. Parvin F. Peddi, et al. J Neurooncol. ;117(1):7-13. PMC3980725, F1

4EBP1, eukaryotic initiation factor 4E-binding protein 1; EGF, epidermal growth factor; EGFR, EGF receptor; ERK, extracellular signal-related kinase; HER2, human epidermal growth factor receptor; INPP4B, inositol polyphosphate-4-phosphatase; IRS-1, insulin receptor substrate 1; MEK, mitogen-activated protein/ERK kinase; mTORC, mammalian target of rapamycin complex; PI3K, phosphatidylinositol 3-kinase; PIP, phosphatidylinositol 3-bisphosphate; PIP2, phosphatidylinositol 4,5-bisphosphate; PIP3, phosphatidylinositol 3,4,5-bisphosphate; PTEN, phosphatase and tensin homolog; S6K, ribosomal protein S6 kinase.

Automatic matches of the figure's words to Homo sapiens gene names (unchecked): EGFR, IRS1, PTEN, INPP4B
Automatic matches of the figure's words to Mus musculus gene names (unchecked): Egf, Egfr, ras, Pten, Inpp4b
